SEC63 (SEC63 homolog (S. cerevisiae))
Signalling relations curated in SPIKE. Organism: Homo sapiens.

- Interacts with: PTP4A3 (Y2H) [PMID 17145710, 17353931]; MCC (Y2H) [PMID 17145710]; GSTK1 (Y2H) [PMID 17145710, 17353931]; PHLDA3 (Y2H) [PMID 17145710, 17353931]; SEC62 (IP) [PMID 16713569]; MAGEA6 (Y2H) [PMID 17145710, 17353931]; HLA-B (Y2H) [PMID 17145710, 17353931]